Reaction: Lotaustralin [side 1] = Lotaustralin [side 2]
Mass and charge balanced. Transport between compartments.
Compounds:
- Lotaustralin (MNXM727347; chebi:6542), C11H19NO6, charge 0, SMILES CC[C@](C)(C#N)O[C@@H]1O[C@H](CO)[C@@H](O)[C@H](O)[C@H]1O

The same reaction in each source database:
- ModelSEED: Lotaustralin [inside] = Lotaustralin [outside]

Names: TR_met438_c_p

Source identifiers: ModelSEED rxn32296
MetaNetX MNXR180133
